MNXR185932: reaction in the MetaNetX namespace

Reaction: 4'-O-methylnorbelladine (MNXM4996) + Reduced flavin (MNXM728242) + O2 (MNXM735438) = Flavin (MNXM729101) + N-Demethylnarwedine (MNXM7569) + 2 H2O (WATER)
Not balanced or not checked.

The same reaction in each source database:
- ModelSEED rxn44775: O2 + 4'-O-Methylnorbelladine + Reduced flavin = 2 H2O + H+ + Flavin + N-Demethylnarwedine
